Automatic matches of the figure's words to Homo sapiens gene names (unchecked): GSK3B, PTEN, PDK1, TSC1, TBC1D7, DEPTOR
Automatic matches of the figure's words to Mus musculus gene names (unchecked): Gsk3b, ras, Pten, Pdk1, Tsc1, Tbc1d7, Mtor, Deptor, Rictor

Caption: The active compounds of TCM and the Chinese herb formula act on the mTOR signaling pathway. QFG Qingjie Fuzheng granule, JPJD Jianpi Jiedu Decoction. The figure was created by Figdraw (https://www.figdraw.com/static/index.html#/)
Paper: Traditional Chinese medicine for colorectal cancer treatment: potential targets and mechanisms of action. Jin-Fang Chen, et al. Chin Med. 2023;18:14. PMC9923939, F8
Pathway figure: Traditional Chinese medicine for colorectal cancer treatment: potential targets and mechanisms of action
